Pathway figure: TAAR1 signaling pathway/apoptotic pathway components
Paper: Activation of Trace Amine-Associated Receptor 1 Stimulates an Antiapoptotic Signal Cascade via Extracellular Signal-Regulated Kinase 1/2. Xiao Shi, et al. Mol Pharmacol. 2019 Oct;96(4):493-504. PMC6744391, F9
Possible Homo sapiens genes, matched automatically to the figure's text: TAAR1, PDK1, BAX
Possible Mus musculus genes, matched automatically to the figure's text: Taar1, Pdk1, Bax

Caption: TAAR1 signaling pathway/apoptotic pathway components. Activation of TAAR1 elicits cAMP accumulation and results in activation of ERK1/2. TAAR1 downstream signaling components increase antiapoptotic protein Bcl-2, but do not change the proapoptotic protein, Bax. This leads to a decreased Bax/Bcl-2 ratio, which could be protective, preventing apoptosis. The TAAR1 antagonist EPPTB blocks both ERK1/2 phosphorylation and changes in Bcl-2 levels. The TAAR1 agonist increased AKT phosphorylation at Thr308, but not at Ser473, which is not involved in TAAR1-induced apoptotic signaling.
